Curated chemical-gene interactions, Comparative Toxicogenomics Database
Organism: Pusa sibirica

The compound results in increased activity of protein:
- NR1I3 (PMID 19746742)

Compound: 2,2',4,4',5-pentachlorobiphenyl (MeSH C500336)
